A proposed working model of the complex Sertoli cell-germ cell interaction describing the mechanism by which Sertoli cells trigger germ cell apoptosis following MEHP-induced Sertoli cell injury
TNF Alpha-Mediated Disruption of Spermatogenesis in Response to Sertoli Cell Injury in Rodents Is Partially Regulated by MMP2. Pei-Li Yao, et al. Biol Reprod. 2009 Mar;80(3):581-589. PMC2805399, F8

A proposed working model of the complex Sertoli cell-germ cell interaction describing the mechanism by which Sertoli cells trigger germ cell apoptosis following MEHP-induced Sertoli cell injury. First, MEHP-induced decreases in TIMP2 expression in Sertoli cells allow for the increased activation of MMP2. Active MMP2 can then cleave membrane-bound TNFA produced by germ cells to generate the soluble active form of TNFA. The binding of sTNFA with Sertoli cell TNFRSF1A triggers the NFKB1 signaling pathway and robustly induces FASL expression. An increase in Sertoli cell FASL allows for the instigation of germ cell apoptosis by the classic death receptor pathway.

Candidate Homo sapiens genes, from OCR of the figure and alias matching: TIMP2, MMP2, NFKB1, SP1, FAS
